4-(1H-imidazol-4-ylmethyl)piperidine
Rattus norvegicus, Comparative Toxicogenomics Database, MeSH C085755

Interactions in context:
- [4-(1H-imidazol-4-ylmethyl)piperidine binds to and results in increased activity of HRH3 protein] which results in decreased susceptibility to clobenpropit (PMID 16488453)
- 4-(1H-imidazol-4-ylmethyl)piperidine inhibits the reaction [SLC22A3 protein results in increased uptake of 1-Methyl-4-phenylpyridinium] (PMID 12411423)

Effects on cell and tissue processes:
- 4-(1H-imidazol-4-ylmethyl)piperidine promotes the reaction [4-Aminopyridine results in increased positive regulation of glutamate secretion, neurotransmission], in Hippocampus, Synaptosomes (PMID 28132918)
- ciproxifan inhibits the reaction [4-(1H-imidazol-4-ylmethyl)piperidine promotes the reaction [4-Aminopyridine results in increased positive regulation of glutamate secretion, neurotransmission]], in Hippocampus, Synaptosomes (PMID 28132918)
